Pathway figure: C3 inhibitor Cp40 and its targets in the setting of periodontitis
Paper: Gingival exudatome dynamics implicate inhibition of the alternative complement pathway in the protective action of the C3 inhibitor Cp40 in non-human primate periodontitis. Nagihan Bostanci, et al. J Proteome Res. 2018 Sep 7;17(9):3153-3175. PMC6128774, F7

Caption: The C3 inhibitor Cp40 and its targets in the setting of periodontitis. Complement is involved both in the dysbiotic transformation of the periodontal microbiota and in the inflammatory process that leads to the degradation of periodontal tissue which in turn exacerbates dysbiosis, leading to the generation of a vicious cycle of dysbiosis and destructive inflammation. Complement inhibition using the C3 inhibitor Cp40 (AMY-101) can block both dysbiosis and destructive inflammation, thereby reversing periodontitis.
